Secondary Metabolites and Biosynthetic Gene Clusters Analysis of Deep-Sea Hydrothermal Vent-Derived Streptomyces sp. SCSIO ZS0520
Secondary Metabolites and Biosynthetic Gene Clusters Analysis of Deep-Sea Hydrothermal Vent-Derived Streptomyces sp. SCSIO ZS0520. Huaran Zhang, et al. Mar Drugs. 2022 Jun;20(6):393. PMC9228677, F6

Proposed biosynthetic pathway of minipyrone.
